iJN1463: Alternate Carbon, Propanoate Metabolism
Organism: Pseudomonas putida KT2440
7 reactions and 6 genes.

1. Acetyl-CoA synthase (propionate) (ACS2), EC 6.2.1.17
   ATP + CoA + Propionate (n-C3:0) → AMP + Propanoyl-CoA + Diphosphate  (cytosol)
   Genes: prpE

2. 2-methylcitrate synthase (MCITS), EC 2.3.3.5
   H2O + Oxaloacetate + Propanoyl-CoA → 2-Methylcitrate + CoA + H+  (cytosol)
   Genes: prpC

3. 2-methylcitrate dehydratase (MCITD), EC 4.2.1.79
   2-Methylcitrate → Cis-2-Methylaconitate + H2O  (cytosol)
   Genes: prpD

4. 2-methylisocitrate dehydratase (MICITDr), EC 4.2.1.99
   Cis-2-Methylaconitate + H2O ⇌ Methylisocitrate  (cytosol)
   Genes: acnA-II

5. Methylisocitrate lyase (MCITL2), EC 4.1.3.30
   Methylisocitrate ⇌ Pyruvate + Succinate  (cytosol)
   Genes: mmgF

6. Phosphate acetyltransferase (PTA2), EC 2.3.1.8, 2.3.1.222
   Phosphate + Propanoyl-CoA → CoA + Propanoyl phosphate  (cytosol)
   Genes: pta

7. 2-Oxobutanoate dehydrogenase, cytosolic (OBDHc)
   2-Oxobutanoate + CoA + NAD+ → CO2 + NADH + Propanoyl-CoA  (cytosol)